A KEGG ortholog group

[Functional classification]
* KEGG Orthology (KO) > Brite Hierarchies > Protein families: metabolism > Peptidases and inhibitors
* Peptidases and inhibitors > Peptidase inhibitors > Family I17: WAP-type family

The ortholog described above: antileukoproteinase
KEGG ortholog K23638
Symbol: SLPI, WFDC4

[Genes in model organisms]
* Homo sapiens (human): SLPI
* Mus musculus (house mouse): Slpi
* Rattus norvegicus (rat): 134486330, Slpi

[Cross-references]
* GO: 0004867

[References]
* Heinzel R et al. Molecular cloning and expression of cDNA for human antileukoprotease from cervix uterus. Eur J Biochem 160:61-7 (1986) PMID:3533531
